Glycerol degradation via glycerol kinase pathway in Clostridium botulinum (strain Okra / Type B1)

Class: Polyol metabolism

Sub-pathway: sn-glycerol 3-phosphate from glycerol
Step 1 of 1: Glycerol kinase, gene glpK (CLD_1789), UniProt B1IKJ7, EC 2.7.1.30
  glycerol + ATP = sn-glycerol 3-phosphate + ADP + H(+) [RHEA:21644]
  Regulation: Activated by phosphorylation and inhibited by fructose 1,6-bisphosphate (FBP).
  Function: Key enzyme in the regulation of glycerol uptake and metabolism. Catalyzes the phosphorylation of glycerol to yield sn-glycerol 3-phosphate.
  Evidence for the pathway: by sequence model
